Glutamate Metabolism in Shigella flexneri 5 str. 8401
Subsystem of iSFV_1184, a genome-scale metabolic model of Shigella flexneri 5 str. 8401. It holds 5 reactions and 8 genes.

- L-Glutamine + H2O → L-Glutamate + Ammonium in the periplasm. Glutaminase (EC 6.3.5.2, 4.3.3.6, 6.3.5.5, 1.4.7.1, 6.3.5.4, 3.5.1.2, 6.3.4.2, 1.4.1.13, 3.5.1.38), encoded by ansB [SFV_3015]. Rhea 15892, 15889; KEGG R00256; MetaNetX MNXR100030.
- ATP + L-Glutamate + Ammonium → ADP + L-Glutamine + H+ + Phosphate in the cytosol. Glutamine synthetase (EC 6.3.1.2), encoded by glnA [SFV_3631] or SFV_1311. Rhea 16172, 16171; KEGG R00253; MetaNetX MNXR100024.
- L-Glutamine + H2O → L-Glutamate + Ammonium in the cytosol. Glutaminase (EC 6.3.5.2, 4.3.3.6, 6.3.5.5, 1.4.7.1, 6.3.5.4, 3.5.1.2, 6.3.4.2, 1.4.1.13, 3.5.1.38), encoded by pabB [SFV_1417] or ybaS [SFV_0458] or yneH [SFV_1583]. Rhea 15892, 15889; KEGG R00256; MetaNetX MNXR100030.
- L-Glutamate + H+ → 4-Aminobutanoate + CO2 in the cytosol. Glutamate Decarboxylase (EC 4.1.1.15), encoded by gadB [SFV_1730]. Rhea 17787, 17785; KEGG R00261; MetaNetX MNXR95942.
- L-Glutamate + H2O + NADP+ ⇌ 2-Oxoglutarate + H+ + NADPH + Ammonium in the cytosol. Glutamate dehydrogenase (NADP) (EC 1.4.1.13, 1.4.1.3, 1.4.1.4), encoded by gdhA [SFV_1457]. Rhea 11613, 11614; KEGG R00248; MetaNetX MNXR100086.